MNXR126340: D-fructose 6-phosphate phosphatase

Reaction: beta-D-fructose 6-phosphate + H2O = D-fructose + phosphate
Mass and charge balanced.
Compounds:
- beta-D-fructose 6-phosphate (MNXM1107898; chebi:57634), C6H11O9P, charge -2, SMILES O=P([O-])([O-])OC[C@H]1O[C@](O)(CO)[C@@H](O)[C@@H]1O
- H2O (WATER; mnx:WATER), H2O, charge 0, SMILES [H]O[H]
- D-fructose (MNXM1363862; chebi:37721), C6H12O6, charge 0, SMILES OC[C@H]1OC(O)(CO)[C@@H](O)[C@@H]1O
- phosphate (MNXM9; chebi:43474), HO4P, charge -2, SMILES [H]OP(=O)([O-])[O-]

The same reaction in each source database:
- Rhea 28558: D-fructose 6-phosphate + H2O = D-fructose + phosphate
- ModelSEED rxn08430 (D-fructose 6-phosphate phosphatase; F6PP): H2O + D-fructose-6-phosphate = Phosphate + D-Fructose
